EC 2.1.1.115, (RS)-1-benzyl-1,2,3,4-tetrahydroisoquinoline N-methyltransferase (SABIO-RK enzyme)
Other names: S-adenosyl-L-methionine:(RS)-1-benzyl-1,2,3,4-tetrahydroisoquinoline N-methyltransferase; norreticuline N-methyltransferase
Class: Transferases > Transferring one-carbon groups > Methyltransferases

Reactions measured:
- S-Adenosyl-L-methionine + (S)-Coclaurine <-> S-Adenosyl-L-homocysteine + (S)-N-Methylcoclaurine
- S-Adenosyl-L-methionine + (R,S)-Tetrahydrobenzylisoquinoline <-> S-Adenosyl-L-homocysteine + N-Methyl-(R,S)-tetrahydrobenzylisoquinoline
- S-Adenosyl-L-methionine + (S)-Norreticuline <-> S-Adenosyl-L-homocysteine + (S)-Reticuline
- S-Adenosyl-L-methionine + (R)-Norreticuline <-> S-Adenosyl-L-homocysteine + (R)-Reticuline
- S-Adenosyl-L-methionine + (R,S)-Norreticuline <-> S-Adenosyl-L-homocysteine + Reticuline